ALP23B_signaling_pathway

Organism: multiple species (generic pathway)
Source: PANTHER Pathway P06209

Steps (the source gives no order; links and order are inferred where one step's product is used by another):

Step 1: State transition
Inputs: PUT
Outputs: 2 PUT
Compartment: endoplasmic reticulum
Where:
  PUT: family of Drosophila melanogaster put
  PUT (as a complex) = complex of PUT
Followed by: step 2

Step 2: Transport
Inputs: 2 PUT [endoplasmic reticulum]
Outputs: 2 PUT [cytosol]
Followed by: step 5

Step 3: Transport
Inputs: proALP23B [Golgi apparatus]
Outputs: proALP23B
Where:
  proALP23B = complex of 2 ?, 2 ALP23B
  ? (as a complex) = complex of ?
  ALP23B (as a complex) = complex of ALP23B
  ALP23B: family of Drosophila melanogaster daw
Followed by: step 4

Step 4: Dissociation
Inputs: proALP23B
Outputs: 2 ? + 2 ALP23B
Followed by: step 5

Step 5: Heterodimer association
Inputs: 2 PUT [cytosol] + 2 ALP23B
Outputs: PUT/ALP23B [cytosol]
Where:
  PUT/ALP23B = complex of 2 ALP23B, 2 PUT
Followed by: step 8

Step 6: State transition
Inputs: BABO
Outputs: 2 BABO
Compartment: endoplasmic reticulum
Where:
  BABO: family of Drosophila melanogaster babo
  BABO (as a complex) = complex of BABO
Followed by: step 7

Step 7: Transport
Inputs: 2 BABO [endoplasmic reticulum]
Outputs: 2 BABO [cytosol]
Followed by: step 8

Step 8: Heterodimer association
Inputs: 2 BABO + PUT/ALP23B
Outputs: PUT/ALP23B_ BABO
Compartment: cytosol
Where:
  PUT/ALP23B_ BABO = complex of 2 PUT, 2 ALP23B, 2 BABO
Followed by: step 9

Step 9: State transition
Inputs: 10 ATP + PUT/ALP23B_ BABO
Outputs: 10 ADP + PUT/ALP23B_ phosphoBABO
Compartment: cytosol
Enzyme or catalyst: PUT
Where:
  PUT/ALP23B_ phosphoBABO = complex of 2 ALP23B, 2 PUT, 2 BABO
Followed by: step 10

Step 10: Heterodimer association
Inputs: SARA/SMOX + PUT/ALP23B_ phosphoBABO
Outputs: PUT/ALP23B_ phosphoBABO_SARA/SMOX
Compartment: cytosol
Where:
  SARA/SMOX = complex of SARA, SMOX
  SARA: family of Drosophila melanogaster Sara
  SMOX: family of Drosophila melanogaster Smox
  PUT/ALP23B_ phosphoBABO_SARA/SMOX = complex of SMOX, SARA, 2 ALP23B, 2 BABO, 2 PUT
Followed by: step 11

Step 11: Transport
Inputs: PUT/ALP23B_ phosphoBABO_SARA/SMOX [cytosol]
Outputs: PUT/ALP23B_ phosphoBABO_SARA/SMOX [early endosome]
Followed by: step 12

Step 12: State transition
Inputs: 2 ATP [cytosol] + PUT/ALP23B_ phosphoBABO_SARA/SMOX [early endosome]
Outputs: 2 ADP [cytosol] + PUT/ALP23B_ phosphoBABO_SARA/ phosphoSMOX [early endosome]
Enzyme or catalyst: BABO [early endosome]
Where:
  PUT/ALP23B_ phosphoBABO_SARA/ phosphoSMOX = complex of 2 BABO, SMOX, SARA, 2 ALP23B, 2 PUT
Followed by: step 13

Step 13: Dissociation
Inputs: PUT/ALP23B_ phosphoBABO_SARA/ phosphoSMOX [early endosome]
Outputs: PUT/ALP23B_ phosphoBABO [early endosome] + SARA [early endosome] + SMOX [cytosol]
Followed by: step 22, step 14

Step 14: State transition
Inputs: SMOX
Outputs: 3 SMOX
Compartment: cytosol
Where:
  SMOX (as a complex) = complex of SMOX
Followed by: step 15

Step 15: State transition
Inputs: MED + 3 SMOX
Outputs: phosphoSMOX/ MED + SMOX
Compartment: cytosol
Where:
  MED: family of Drosophila melanogaster Mad, Med
  phosphoSMOX/ MED = complex of MED, 2 SMOX
Followed by: step 22, step 14, step 16

Step 16: Transport
Inputs: phosphoSMOX/ MED [cytosol]
Outputs: phosphoSMOX/ MED [nucleus]
Followed by: step 17

Step 17: Dissociation
Inputs: phosphoSMOX/ MED
Outputs: MED + SMOX
Compartment: nucleus
Enzyme or catalyst: PPM1A
Where:
  PPM1A: family of Drosophila melanogaster alph
Followed by: step 18, step 19, step 21

Step 18: Transport
Inputs: SMOX [nucleus]
Outputs: SMOX [cytosol]
Followed by: step 20

Step 19: Transport
Inputs: SMOX [nucleus]
Outputs: SMOX [cytosol]
Followed by: step 20

Step 20: Heterodimer association
Inputs: SMOX + SARA
Outputs: SARA/SMOX
Compartment: cytosol
Followed by: step 10

Step 21: Transport
Inputs: MED [nucleus]
Outputs: MED [cytosol]
Followed by: step 15

Step 22: Heterodimer association
Inputs: SMOX + LACK
Outputs: phosphoSMOX LACK
Compartment: cytosol
Where:
  LACK: family of Drosophila melanogaster Smurf
  phosphoSMOX LACK = complex of LACK, SMOX
Followed by: step 23

Step 23: State transition
Inputs: phosphoSMOX LACK
Outputs: phosphoSMOX LACK
Compartment: cytosol
Enzyme or catalyst: LACK
Followed by: step 24

Step 24: Dissociation
Inputs: phosphoSMOX LACK
Outputs: LACK + SMOX
Compartment: cytosol
Followed by: step 25, step 22

Step 25: State transition
Inputs: SMOX
Outputs: (degraded)
Compartment: cytosol

Step 26: Truncation
Inputs: 2 ALP23B full length
Outputs: 2 ? + 2 ALP23B
Compartment: Golgi apparatus
Enzyme or catalyst: FUR1
Where:
  ALP23B full length (as a complex) = complex of ALP23B full length
  ALP23B full length: family of Drosophila melanogaster daw
  FUR1: family of Drosophila melanogaster Fur1